MNXR178850: TRANS-RXNAVI-26524.ce.brachyexp.CPD-10684_CPD-10684

Reaction: PMF (MNXM01) [side 1] + beta-D-fructofuranosyl alpha-D-mannopyranoside (MNXM3543) [side 1] = PMF (MNXM01) [side 2] + beta-D-fructofuranosyl alpha-D-mannopyranoside (MNXM3543) [side 2]
Mass and charge balanced. Transport between compartments.

The same reaction in each source database:
- ModelSEED rxn29563 (TRANS-RXNAVI-26524.ce.brachyexp.CPD-10684_CPD-10684): H+ [outside] + Mannosylfructose [outside] = H+ [inside] + Mannosylfructose [inside]
